talazoparib
Homo sapiens, Comparative Toxicogenomics Database, MeSH C586365

Talazoparib affects the expression of mRNA:
- BAX, BCL2, CCND1, CDKN1A, RB1 (PMID 30672063)

Talazoparib results in increased expression of protein:
- H3-3A (PMID 36253561)

Talazoparib results in decreased activity of protein:
- PARP2 (PMID 28001384)

Interactions in context:
- talazoparib promotes the reaction [darinaparsin results in decreased expression of BCL2L1 protein] (PMID 36253561)
- BRCA1 gene mutant form results in increased susceptibility to talazoparib (PMID 30672063)
- [talazoparib co-treated with darinaparsin] results in increased cleavage of CASP3 protein (PMID 36253561)
- talazoparib promotes the reaction [darinaparsin results in increased cleavage of CASP3 protein] (PMID 36253561)
- talazoparib promotes the reaction [darinaparsin results in increased expression of CCNB1 protein] (PMID 36253561)
- FH mutant form results in increased susceptibility to talazoparib (PMID 30013182)
- darinaparsin promotes the reaction [talazoparib results in increased expression of H3-3A protein] (PMID 36253561)
- H3-3A protein results in increased susceptibility to talazoparib (PMID 36253561)
- [talazoparib co-treated with darinaparsin] results in increased expression of H3-3A protein (PMID 36253561)
- talazoparib promotes the reaction [darinaparsin results in increased expression of H3-3A protein] (PMID 36253561)
- [talazoparib co-treated with darinaparsin] results in decreased expression of MKI67 protein (PMID 36253561)
- talazoparib binds to and results in decreased activity of PARP1 protein (PMID 28001384)
- talazoparib promotes the reaction [darinaparsin results in increased cleavage of PARP1 protein] (PMID 36253561)
- SDHB mutant form results in increased susceptibility to talazoparib (PMID 30013182)

Effects on cell and tissue processes:
- talazoparib results in increased activation of cysteine-type endopeptidase activity, in Mammary Glands, Human, Epithelial Cells, Cell Line (PMID 30672063)
- talazoparib results in increased activation of cysteine-type endopeptidase activity, in Mammary Glands, Human, Cell Line, Tumor (PMID 30672063)
- BRCA1 gene mutant form promotes the reaction [talazoparib results in increased apoptotic nuclear changes], in Mammary Glands, Human, Cell Line, Tumor (PMID 30672063)
- talazoparib results in increased apoptotic nuclear changes, in Mammary Glands, Human, Epithelial Cells, Cell Line (PMID 30672063)
- talazoparib results in increased apoptotic nuclear changes, in Mammary Glands, Human, Cell Line, Tumor (PMID 30672063)
- [H3-3A protein co-treated with darinaparsin co-treated with talazoparib] results in increased apoptotic process, in Lung, Cell Line, Tumor (PMID 36253561)
- [H3-3A protein co-treated with talazoparib] results in increased apoptotic process, in Lung, Cell Line, Tumor (PMID 36253561)
- talazoparib promotes the reaction [darinaparsin results in increased apoptotic process], in Lung, Cell Line, Tumor (PMID 36253561)
- talazoparib promotes the reaction [entinostat results in increased apoptotic process], in K562 Cells (PMID 27064363)
- talazoparib promotes the reaction [trichostatin A results in increased apoptotic process], in K562 Cells (PMID 27064363)
- talazoparib results in increased apoptotic process, in Lung, Cell Line, Tumor (PMID 36253561)
- [talazoparib results in increased cellular response to ionizing radiation] which results in increased cell death, in Cell Line, Tumor (PMID 29970481)
- [talazoparib results in increased cellular response to ionizing radiation] which results in increased cell death, in Bone and Bones, Cell Line, Tumor (PMID 29970481)
- [talazoparib results in increased cellular response to ionizing radiation] which results in increased cell death, in HCT116 Cells (PMID 29970481)
- [talazoparib results in increased cellular response to ionizing radiation] which results in increased cell death, in A549 Cells (PMID 29970481)
- darinaparsin promotes the reaction [talazoparib results in decreased cell growth], in Lung, Cell Line, Tumor (PMID 36253561)
- talazoparib promotes the reaction [darinaparsin results in decreased cell growth], in Lung, Cell Line, Tumor (PMID 36253561)
- talazoparib results in decreased cell growth, in Lung, Cell Line, Tumor (PMID 36253561)
- talazoparib promotes the reaction [darinaparsin results in decreased cell population proliferation], in Lung, Cell Line, Tumor (PMID 36253561)
- talazoparib results in decreased cell population proliferation, in Lung, Cell Line, Tumor (PMID 36253561)
- H3-3A protein promotes the reaction [talazoparib results in decreased cellular metabolic process], in Lung, Cell Line, Tumor (PMID 36253561)
- olaparib promotes the reaction [talazoparib results in decreased cellular metabolic process], in Lung, Cell Line, Tumor (PMID 36253561)
- talazoparib promotes the reaction [CPI-0610 results in decreased cellular metabolic process], in Ovary, Cell Line, Tumor (PMID 32927276)
- talazoparib promotes the reaction [olaparib results in decreased cellular metabolic process], in Lung, Cell Line, Tumor (PMID 36253561)
- talazoparib results in decreased cellular metabolic process, in Lung, Cell Line, Tumor (PMID 36253561)
- talazoparib results in increased cellular response to ionizing radiation, in Cell Line, Tumor (PMID 29970481)
- talazoparib results in increased cellular response to ionizing radiation, in Bone and Bones, Cell Line, Tumor (PMID 29970481)
- talazoparib results in increased cellular response to ionizing radiation, in HCT116 Cells (PMID 29970481)
- talazoparib results in increased cellular response to ionizing radiation, in A549 Cells (PMID 29970481)
- [talazoparib results in increased cellular response to ionizing radiation] which results in decreased double-strand break repair, in A549 Cells (PMID 29970481)
- [talazoparib results in increased cellular response to ionizing radiation] which results in increased expression of H2AX protein, in A549 Cells (PMID 29970481)
- [talazoparib results in increased cellular response to ionizing radiation] which results in increased programmed DNA elimination by chromosome breakage, in HCT116 Cells (PMID 29970481)
- talazoparib promotes the reaction [[darinaparsin affects mitotic cell cycle process] which results in increased G2/M transition of mitotic cell cycle], in Lung, Cell Line, Tumor (PMID 36253561)
- talazoparib results in increased negative regulation of cell population proliferation, in Mammary Glands, Human, Cell Line, Tumor (PMID 30672063)
- talazoparib results in increased negative regulation of cell population proliferation, in Mammary Glands, Human, Epithelial Cells, Cell Line (PMID 30672063)
- [Dimethyl Fumarate results in increased negative regulation of double-strand break repair via homologous recombination] which results in increased susceptibility to talazoparib, in Kidney, Cell Line, Tumor (PMID 30013182)
- [dimethyl succinate results in increased negative regulation of double-strand break repair via homologous recombination] which results in increased susceptibility to talazoparib, in Kidney, Cell Line, Tumor (PMID 30013182)
- talazoparib results in increased negative regulation of G2/M transition of mitotic cell cycle, in Mammary Glands, Human, Cell Line, Tumor (PMID 30672063)
- talazoparib results in increased negative regulation of G2/M transition of mitotic cell cycle, in Mammary Glands, Human, Epithelial Cells, Cell Line (PMID 30672063)
- talazoparib inhibits the reaction [Hydrogen Peroxide results in increased protein poly-ADP-ribosylation], in A549 Cells (PMID 29970481)
- talazoparib inhibits the reaction [Hydrogen Peroxide results in increased protein poly-ADP-ribosylation], in Bone and Bones, Cell Line, Tumor (PMID 29970481)
- talazoparib inhibits the reaction [Hydrogen Peroxide results in increased protein poly-ADP-ribosylation], in Retinal Pigment Epithelium, Cell Line, Transformed (PMID 29970481)
- talazoparib inhibits the reaction [Hydrogen Peroxide results in increased protein poly-ADP-ribosylation], in Fibroblasts, Cell Line, Transformed (PMID 29970481)
